Organism: Homo sapiens

Regulation collected from pathway and interaction resources:
MAPK14 (Mitogen-activated protein kinase 14) acts on [this gene product] [PhosphoSite; PMID 23878394, 26804168, 27292262]
CDK5 (Cyclin-dependent kinase 5) activates [this gene product] [SIGNOR; PMID 26327394]
KMT2A (Histone-lysine N-methyltransferase 2A) activates [this gene product] [SPIKE; PMID 16199523]
Signalling regulators without a cited paper, each activates [this gene product]: BMP2 [Wang]
GLI2 (Transcription activator GLI2) represses transcription of [this gene product] [GEREDB, TRRUST, DoRothEA confidence D; PMID 19360354, 19782461]
BRCA1 (Breast cancer type 1 susceptibility protein) represses transcription of [this gene product] [SIGNOR, TRRUST; PMID 22120723]
E2F4 (Transcription factor E2F4) regulates transcription of [this gene product] [HTRIdb; PMID 17531812]
GATA3 (Trans-acting T-cell-specific transcription factor GATA-3) represses transcription of [this gene product] [SIGNOR, TRRUST, DoRothEA confidence D; PMID 22120723]
Transcription factors without a cited paper, each regulates transcription of [this gene product]: KMT2A [TFe, DoRothEA confidence A]
hsa-miR-548c-5p targets the mRNA of [this gene product] [miRTarBase; PMID 31531679]
Phosphorylation at Ser367 by MAPK14 [PhosphoSite]

Intercellular roles and location: intracellular

Target: FOXC2
Identifier: Q99958
Protein name: Forkhead box protein C2